3-(3,4-dimethoxyphenyl)propenoic acid
Rattus norvegicus, Comparative Toxicogenomics Database, MeSH C065784

Interactions in context:
- 3-(3,4-dimethoxyphenyl)propenoic acid inhibits the reaction [Ethanol results in decreased phosphorylation of ACACA protein] (PMID 29940154)
- 3-(3,4-dimethoxyphenyl)propenoic acid inhibits the reaction [Ethanol results in decreased expression of CPT1A mRNA] (PMID 29940154)
- 3-(3,4-dimethoxyphenyl)propenoic acid inhibits the reaction [Ethanol results in decreased phosphorylation of FOXO1 protein] (PMID 29940154)
- 3-(3,4-dimethoxyphenyl)propenoic acid inhibits the reaction [Ethanol results in decreased expression of GPT protein] (PMID 29940154)
- 3-(3,4-dimethoxyphenyl)propenoic acid inhibits the reaction [Ethanol results in increased phosphorylation of MAPK1 protein] (PMID 29940154)
- 3-(3,4-dimethoxyphenyl)propenoic acid inhibits the reaction [Ethanol results in increased phosphorylation of MAPK3 protein] (PMID 29940154)
- 3-(3,4-dimethoxyphenyl)propenoic acid inhibits the reaction [Ethanol results in decreased expression of PPARA mRNA] (PMID 29940154)
- 3-(3,4-dimethoxyphenyl)propenoic acid inhibits the reaction [Ethanol results in decreased expression of SIRT1 mRNA] (PMID 29940154)

Effects on cell and tissue processes:
- 3-(3,4-dimethoxyphenyl)propenoic acid inhibits the reaction [Ethanol results in increased cholesterol biosynthetic process], in Serum (PMID 29940154)
- 3-(3,4-dimethoxyphenyl)propenoic acid inhibits the reaction [Ethanol results in increased cholesterol biosynthetic process], in Liver (PMID 29940154)
- 3-(3,4-dimethoxyphenyl)propenoic acid inhibits the reaction [Ethanol results in increased triglyceride biosynthetic process], in Liver (PMID 29940154)
- 3-(3,4-dimethoxyphenyl)propenoic acid inhibits the reaction [Ethanol results in increased triglyceride biosynthetic process], in Serum (PMID 29940154)
